2,3-dihydro-2,3-dihydroxybenzoate dehydrogenase
Rhea reaction RHEA:23824

Enzyme classification: EC 1.3.1.28, 2,3-dihydro-2,3-dihydroxybenzoate dehydrogenase
Equation: (2S,3S)-2,3-dihydroxy-2,3-dihydrobenzoate + NAD(+) = 2,3-dihydroxybenzoate + NADH + H(+)
Left side:
- (2S,3S)-2,3-dihydroxy-2,3-dihydrobenzoate: CHEBI:58764; formula C7H7O4, charge -1; SMILES O=C([O-])C1=CC=C[C@H](O)[C@H]1O
- NAD(+) [NAD(1−)]: CHEBI:57540; formula C21H26N7O14P2, charge -1; SMILES NC(=O)c1ccc[n+]([C@@H]2O[C@H](COP(=O)([O-])OP(=O)([O-])OC[C@H]3O[C@@H](n4cnc5c(N)ncnc54)[C@H](O)[C@@H]3O)[C@@H](O)[C@H]2O)c1
Right side:
- 2,3-dihydroxybenzoate: CHEBI:36654; formula C7H5O4, charge -1; SMILES O=C([O-])c1cccc(O)c1O
- NADH [NADH(2−)]: CHEBI:57945; formula C21H27N7O14P2, charge -2; SMILES NC(=O)C1=CN([C@@H]2O[C@H](COP(=O)([O-])OP(=O)([O-])OC[C@H]3O[C@@H](n4cnc5c(N)ncnc54)[C@H](O)[C@@H]3O)[C@@H](O)[C@H]2O)C=CC1
- H(+) [hydron]: CHEBI:15378; formula H, charge 1; SMILES [H+]
Reaction SMILES (left to right): O=C([O-])C1=CC=C[C@H](O)[C@H]1O.NC(=O)C1=CC=C[N+]([C@@H]2O[C@H](COP(=O)([O-])OP(=O)([O-])OC[C@H]3O[C@@H](N4C=NC5=C4N=CN=C5N)[C@H](O)[C@@H]3O)[C@@H](O)[C@H]2O)=C1>>O=C([O-])C1=CC=CC(O)=C1O.NC(=O)C1=CN([C@@H]2O[C@H](COP(=O)([O-])OP(=O)([O-])OC[C@H]3O[C@@H](N4C=NC5=C4N=CN=C5N)[C@H](O)[C@@H]3O)[C@@H](O)[C@H]2O)C=CC1.[H+]
Status: approved, chemically balanced.
Gene Ontology function: GO:0008667 2,3-dihydro-2,3-dihydroxybenzoate dehydrogenase activity
Cross-references: EcoCyc DHBDEHYD-RXN; MetaCyc DHBDEHYD-RXN; KEGG R01505

Enzymes curated in Swiss-Prot (3 proteins, 3 organisms):
- Escherichia coli (strain K12): entA, 2,3-dihydro-2,3-dihydroxybenzoate dehydrogenase (P15047; experimental; PMID:2144454)
- Bacillus subtilis (strain 168): dhbA, 2,3-dihydro-2,3-dihydroxybenzoate dehydrogenase (P39071)
- Vibrio cholerae serotype O1 (strain ATCC 39315 / El Tor Inaba N16961): vibA, Vibriobactin-specific 2,3-dihydro-2,3-dihydroxybenzoate dehydrogenase (Q56632)

Literature: PMID:4306838, PMID:2144454
